HMGCL deficiency
KEGG variant 3155v1, Homo sapiens
Type: Loss of function
Gene: HMGCL  3-hydroxy-3-methylglutaryl-CoA lyase

Variations:
mutations; OmimVar: 613898

Networks:
Valine, leucine and isoleucine degradation (nt06024)

Diseases:
3-Hydroxy-3-methylglutaryl-CoA lyase deficiency (H00179)

References:
Mitchell GA et al. 3-Hydroxy-3-methylglutaryl coenzyme A lyase (HL). Cloning of human and chicken liver HL cDNAs and characterization of a mutation causing human HL deficiency. J Biol Chem 268:4376-81 (1993) PMID:8440722
